SNORA70G (Homo sapiens): relations recorded in Comparative Toxicogenomics Database

SNORA70G is affected by Lactic Acid [PMID 30851411]; methylisothiazolinone [PMID 31629900]; versicolorin A [PMID 32106047].